Left side:
- (3R)-hydroxyhexadecanoyl-[ACP]: GENERIC:9650; reactive part O-(S-3R-hydroxyhexadecanoylpantetheine-4'-phosphoryl)-L-serine residue (CHEBI:78480)
- glycine [glycine zwitterion]: CHEBI:57305; formula C2H5NO2, charge 0; SMILES [NH3+]CC(=O)[O-]
Right side:
- N-[(3R)-3-hydroxyhexadecanoyl]-glycine [N2-[(3R)-3-hydroxyhexadecanoyl]-glycinate]: CHEBI:231743; formula C18H34NO4, charge -1; SMILES CCCCCCCCCCCCC[C@@H](O)CC(=O)NCC(=O)[O-]
- holo-[ACP]: GENERIC:9685; reactive part O-(pantetheine-4'-phosphoryl)-L-serine residue (CHEBI:64479)
- H(+) [hydron]: CHEBI:15378; formula H, charge 1; SMILES [H+]
Reaction SMILES (left to right): *N[C@@H](COP(=O)([O-])OCC(C)(C)[C@@H](O)C(=O)NCCC(=O)NCCSC(=O)C[C@H](O)CCCCCCCCCCCCC)C(*)=O.[NH3+]CC(=O)[O-]>>CCCCCCCCCCCCC[C@@H](O)CC(=O)NCC(=O)[O-].*N[C@@H](COP(=O)([O-])OCC(C)(C)[C@@H](O)C(=O)NCCC(=O)NCCS)C(*)=O.[H+]
Status: approved, chemically balanced.

Enzymes curated in Swiss-Prot (2 proteins, 2 organisms):
- Bacteroides thetaiotaomicron (strain ATCC 29148 / DSM 2079 / JCM 5827 / CCUG 10774 / NCTC 10582 / VPI-5482 / E50): glsB, Glycine N(alpha)-acyltransferase (Q8A247; physiological direction left-to-right; curator inference; PMID:30367006)
- Phocaeicola vulgatus (strain ATCC 8482 / DSM 1447 / JCM 5826 / CCUG 4940 / NBRC 14291 / NCTC 11154) (Bacteroides vulgatus): glsB, Glycine N(alpha)-acyltransferase (A6L081; physiological direction left-to-right; curator inference; PMID:29038461, PMID:30367006)

Literature: PMID:30367006

These participants make up RHEA:80955: (3R)-hydroxyhexadecanoyl-[ACP] + glycine = N-[(3R)-3-hydroxyhexadecanoyl]-glycine + holo-[ACP] + H(+)
Cross-references: MetaCyc RXN-19519
Specific form of: a (3R)-hydroxyacyl-[ACP] + glycine = a lyso-glycine lipid + holo-[ACP] + H(+) (RHEA:80947)
